A human signalling or metabolic network element (an asterisk marks a variant)

## Definition
HRAS* -> RAF -> MEK -> ERK -> MSK1 -> MYC

## Steps
Step 1: HRAS* activates RAF (ARAF, BRAF, RAF1).
Step 2: RAF activates MEK (MAP2K1, MAP2K2).
Step 3: MEK activates ERK (MAPK1, MAPK3).
Step 4: ERK activates MSK1 (RPS6KA5).
Step 5: MSK1 activates MYC.

## Variants
* 3265v2 (HRAS*)  HRAS mutation

## Genes
* HRAS; HRas proto-oncogene, GTPase (GeneID 3265)
* ARAF; A-Raf proto-oncogene, serine/threonine kinase (GeneID 369)
* BRAF; B-Raf proto-oncogene, serine/threonine kinase (GeneID 673)
* RAF1; Raf-1 proto-oncogene, serine/threonine kinase (GeneID 5894)
* MAP2K1; mitogen-activated protein kinase kinase 1 (GeneID 5604)
* MAP2K2; mitogen-activated protein kinase kinase 2 (GeneID 5605)
* MAPK1; mitogen-activated protein kinase 1 (GeneID 5594)
* MAPK3; mitogen-activated protein kinase 3 (GeneID 5595)
* RPS6KA5; ribosomal protein S6 kinase A5 (GeneID 9252)
* MYC; MYC proto-oncogene, bHLH transcription factor (GeneID 4609)

The network described above: Mutation-activated HRAS to ERK signaling pathway
KEGG network element N00078, Homo sapiens
Type: Variant

## Network maps
* Bladder cancer (nt06265)
* ERK signaling (cancer) (nt06210)

## Pathways
* Bladder cancer (hsa05219)

## Diseases
* Bladder cancer (H00022)

## References
* Mitra AP et al. Molecular pathways in invasive bladder cancer: new insights into mechanisms, progression, and target identification. J Clin Oncol 24:5552-64 (2006) doi:10.1200/JCO.2006.08.2073
* Wolff EM et al. Mechanisms of Disease: genetic and epigenetic alterations that drive bladder cancer. Nat Clin Pract Urol 2:502-10 (2005) doi:10.1038/ncpuro0318
